Complex: Ctbp1-HDAC4 complex
Organism: Mammalia
Source: CORUM 5.0

Subunits:
1. Ctbp1
2. HDAC4